Isonicotineamide
KEGG compound C02421
Also called: Isonicotinamide

[Properties]
Formula: C6H6N2O
Exact mass: 122.048
Mol weight: 122.1246

[Cross-references]
CAS: 1453-82-3
PubChem: 5452
ChEBI: 6031
NIKKAJI: J68.789H
